GMEB2 (glucocorticoid modulatory element binding protein 2)
Homo sapiens, CollecTRI2

Regulator class: DNA-binding transcription factor
Content: signed links from curated resources and from text mining of abstracts (ExTRI2); counts in brackets are statements of an increase or a decrease

Activated targets (2):
- ADRM1 (ADRM1 26S proteasome ubiquitin receptor): ExTRI2 (2 up, 0 down); PMID 36551532
- NR3C1 (nuclear receptor subfamily 3 group C member 1): ExTRI2; PMID 31046799

Targets with no sign in the literature, given a positive sign by the database's default rules (1):
- TAT (tyrosine aminotransferase): ExTRI2; PMID 31046799
